Urea degradation in Streptococcus thermophilus

Class: Nitrogen metabolism

Sub-pathway: CO(2) and NH(3) from urea (urease route)
Step 1 of 1: Urease subunit gamma, gene ureA, UniProt Q83U21, EC 3.5.1.5
  urea + 2 H2O + H(+) = hydrogencarbonate + 2 NH4(+) [RHEA:20557]
  Location: Cytoplasm
  Evidence for the pathway: by sequence model
